A KEGG ortholog group

[Functional classification]
  KEGG Orthology (KO) > Brite Hierarchies > Protein families: signaling and cellular processes > Transporters
  Transporters > ABC transporters, eukaryotic type > ABCB (MDR/TAP) subfamily > ABCB-BAC subgroup

This ortholog is ATP-binding cassette, subfamily B, bacterial.
KEGG ortholog K06147
Symbol: ABCB-BAC

[Genes in model organisms]
  Bacillus subtilis subsp. subtilis 168: ywjA
  Pseudomonas aeruginosa PAO1: PA1113, PA4222
  Synechocystis sp. PCC 6803: sll1276, sll1725, slr1494, slr2019

[Cross-references]
  COG: COG1132 COG2274 COG5265
  TC: 3.A.1.106 3.A.1.109
